ID4 (inhibitor of DNA binding 4)
Homo sapiens, CollecTRI

Content: signed transcription factor to target gene interactions collected from curated and text-mined resources

Activated targets (2):
- ABCC6 (ATP binding cassette subfamily C member 6): ExTRI, NTNU curated; PMID 21531766
- SOX2 (SRY-box transcription factor 2): SIGNOR, TRRUST; PMID 21531766, 23613880

Repressed targets (1):
- BRCA1 (BRCA1 DNA repair associated): ExTRI, GEREDB, TRRUST; PMID 11136250, 12032322, 16582598, 17016441, 21194482, 24475217

Targets with no sign in the literature, counted as activated by default (13):
- ABCC3 (ATP binding cassette subfamily C member 3): ExTRI; PMID 21531766
- CREBBP (CREB binding lysine acetyltransferase): ExTRI; PMID 24330748
- CSN2 (casein beta): ExTRI; PMID 14633621
- GFAP (glial fibrillary acidic protein): ExTRI; PMID 22380883
- hsa-miR-335-5p: ExTRI; PMID 21618216
- ID4 (inhibitor of DNA binding 4): ExTRI; PMID 10790366, 17605873, 19500415, 19783986, 20416180
- IGF1R (insulin like growth factor 1 receptor): ExTRI; PMID 21618216
- IGFBP3 (insulin like growth factor binding protein 3): ExTRI; PMID 21194482
- MBP (myelin basic protein): ExTRI; PMID 16862533
- PRH2 (proline rich protein HaeIII subfamily 2): ExTRI; PMID 17605873
- TFF1 (trefoil factor 1): ExTRI; PMID 21194482
- TP53 (tumor protein p53): ExTRI; PMID 24330748
- TUBB3 (tubulin beta 3 class III): ExTRI; PMID 22380883
